Proposed metabolic pathway of levomilnacipran in human urine.Note: Metabolites found in the urine of monkeys and rats are indicated next to each compound
Disposition and metabolism of [14C]-levomilnacipran, a serotonin and norepinephrine reuptake inhibitor, in humans, monkeys, and rats. Valérie Brunner, et al. Drug Des Devel Ther. 2015;9:3199-3215. PMC4484650, F8
